Data on one enzyme class from the literature (BRENDA) (part 4 of 4)
Natural substrates and products in Nicotiana tabacum: glyoxylate + NAD(P)H -> glycolate + NAD(P)+ [Zeltich 1978]; glyoxylate + NADPH + H+ -> glycolate + NADP+ [Allan 2008]; succinic semialdehyde + NADPH + H+ => 4-hydroxybutyrate + NADP+ [Allan 2008]
Cofactors in Nicotiana tabacum: NAD(P)H [Zeltich 1978]; NADPH [Allan 2008]
Inhibitors (-) in Nicotiana tabacum: glycidate (10 mM, 35% inhibition after 15 min) [Zeltich 1978]
Specific activity in Nicotiana tabacum: 0.3 µmol/min/mg [Zeltich 1978]
Source tissue in Nicotiana tabacum: leaf [Zeltich 1978, Allan 2008]
Natural substrates and products in Chlamydomonas reinhardtii: glyoxylate + NAD(P)H -> glycolate + NAD(P)+ (enzyme prefers NADPH) [Husic 1987]
Cofactors in Chlamydomonas reinhardtii: NAD(P)H (NADPH is preferred) [Husic 1987]; NADPH (NADPH is preferred) [Husic 1987]
KM in Chlamydomonas reinhardtii: 0.1 mM for glyoxylate [Husic 1987]
pH optimum in Chlamydomonas reinhardtii: 5-9.5 [Husic 1987]
Natural substrates and products in Acetobacter aceti JCM20276: glyoxylate + NADH + H+ -> glycolate + NAD+ (the specific activity with NADPH is slightly higher as that with NADH) [Kumsab 2020]; glyoxylate + NADPH + H+ -> glycolate + NADP+ (the specific activity with NADPH is slightly higher as that with NADH) [Kumsab 2020]
Substrates and products in Acetobacter aceti JCM20276: glycolate + NAD+ -> glyoxylate + NADH + H+ (the reaction occurs only at pH 9.0) [Kumsab 2020]; glycolate + NADP+ -> glyoxylate + NAPDH + H+ (the reaction occurs only at pH 9.0) [Kumsab 2020]; the enzyme exhibits no activity against succinic semialdehyde, hydroxypyruvate, formate, acetate, oxalate, 3-hydroxypropionate, DL-glycerate, pyruvate, and phenylpyruvate, formaldehyde, acetaldehyde, glutaraldehyde, glyoxal, methylglyoxal, and phenylglyoxal. The enzyme does not catalyze NAD(P)+-dependent glycolate oxidation at pH 4.0 and 7.0. DL-lactate, L-malate, (S)-hydroxyisobutyrate, and (R)-hydroxyisobutyrate, D-serine, L-serine, D-threonine, and L-threonine are inert as substrates of the enzyme when examined at pH of 4.0, 6.0, and 9.0 [Kumsab 2020]
Natural substrates and products in Mus musculus: glyoxylate + NADPH -> glycolate + NADP+ (key enzyme in glyoxylate pathway. The regulation of the GHPR expression by peroxisome proliferator-activated receptor alpha may contribute to energy homeostasis by modulating the carbon supply for gluconeogenesis) [Genolet 2005]
Source tissue in Mus musculus: liver [Genolet 2005]
Natural substrates and products in Glycine max / Triticum aestivum: glyoxylate + NAD(P)H -> glycolate + NAD(P)+ [Kleczkowski 1986]
Cofactors in Glycine max / Triticum aestivum: NAD(P)H [Kleczkowski 1986]
Specific activity in Glycine max / Triticum aestivum: 0.45-0.7 µmol/min/mg (glyoxylate reduction in crude extracts) [Kleczkowski 1986]
Natural substrates and products in Thermus thermophilus HB27 / ATCC BAA-163 / DSM 7039: glyoxylate + NAD(P)H -> glycolate + NAD(P)+ [Ogino 2008]
Substrates and products in Thermus thermophilus HB27 / ATCC BAA-163 / DSM 7039: glyoxylate + NADH + H+ <=> glycolate + NAD+ [Ogino 2008]; substrate specificity, several 2-oxo compounds including phenylpyruvate, pyruvate, methylglyoxal, and oxaloacetate act as inert electron acceptors, as do glycolate and malate, overview [Ogino 2008]
Natural substrates and products in Saccharomyces cerevisiae BY4742: glyoxylate + NADPH + H+ <=> glycolate + NADP+ [Rintala 2007]
Substrates and products in Saccharomyces cerevisiae BY4742: 2-oxoisocaproate + NADPH + H+ -> 2-hydroxy-4-methylpentanoate + NADP+ (low activity) [Rintala 2007]; hydroxypyruvate + NADPH + H+ -> D-glycerate + NADP+ (15% activity compared to glyoxylate) [Rintala 2007]
Natural substrates and products in Paecilomyces sp. 'thermophila' J18: glycolate + NADP+ -> glyoxylate + NADPH + H+ [Duan 2014]
Substrates and products in Paecilomyces sp. 'thermophila' J18: glycolate + NAD+ -> glyoxylate + NADH + H+ [Duan 2014]; the enzyme is highly specific for glyoxylate, it shows no detectable activity with 4-methyl-2-oxopentanoate, phenylglyoxylate, pyruvate, oxaloacetate, and alpha-ketoglutarate [Duan 2014]
Natural substrates and products in Pyrococcus yayanosii CH1: glycolate + NADP+ -> glyoxylate + NADPH + H+ [Lassalle 2016]; a bifunctional enzyme, that also performs the reaction of hydroxypyruvate reductase, EC 1.1.1.81, mechanism of substrates trafficking in glyoxylate/hydroxypyruvate reductase, catalytic mechanism modelling, overview [Lassalle 2016]

Enzyme: EC 1.1.1.79: glyoxylate reductase (NADP+).
Protein in Nicotiana tabacum: studied in [Zeltich 1978]; L., cv. Samsun NN, plants exposed to the stress factor submergence [Allan 2008]
Protein in Chlamydomonas reinhardtii: studied in [Husic 1987]
Protein in Acetobacter aceti JCM20276: studied in [Kumsab 2020]
Protein in Mus musculus: studied in [Genolet 2005]
Names used in Mus musculus: glyoxylate reductase/hydroxypyruvate reductase [Genolet 2005]; GRHRP [Genolet 2005]
Protein in Glycine max / Triticum aestivum: studied in [Kleczkowski 1986]
Protein in Thermus thermophilus HB27 / ATCC BAA-163 / DSM 7039: studied in [Ogino 2008]
Protein in Saccharomyces cerevisiae BY4742: ORF YNL274c [Rintala 2007]
Protein in Paecilomyces sp. 'thermophila' J18: A0A0H3U0Y7 [Duan 2014]
Protein in Pyrococcus yayanosii CH1: gyaR (F8AEA4) [Lassalle 2016]

References:
[Husic 1987] Husic, D.W.; Tolbert, N.E. NADH:hydroxypyruvate reductase and NADPH:glyoxylate reductase in algae: partial purification and characterization from Chlamydomonas reinhardtii (1987), Arch. Biochem. Biophys., 252, 396-408.
[Kleczkowski 1986] Kleczkowski, L.A.; Randall, D.D.; Blevins, D.G. Purification and characterization of a novel NADPH(NADH)-dependent glyoxylate reductase from spinach leaves. Comparison of immunological properties of leaf glyoxylate reductase and hydroxypyruvate reductase (1986), Biochem. J., 239, 653-659.
[Zeltich 1978] Zeltich, I. Effect of glycidate, an inhibitor of glycolate synthesis in leaves, on the activity of some enzymes of the glycolate pathway (1978), Plant Physiol., 61, 236-241.
[Genolet 2005] Genolet, R.; Kersten, S.; Braissant, O.; Mandard, S.; Tan, N.S.; Bucher, P.; Desvergne, B.; Michalik, L.; Wahli, W. Promoter rearrangements cause species-specific hepatic regulation of the glyoxylate reductase/hydroxypyruvate reductase gene by the peroxisome proliferator-activated receptor alpha (2005), J. Biol. Chem., 280, 24143-24152.
[Ogino 2008] Ogino, H.; Nakayama, H.; China, H.; Kawata, T.; Doukyu, N.; Yasuda, M. Characterization of recombinant glyoxylate reductase from thermophile Thermus thermophilus HB27 (2008), Biotechnol. Prog., 24, 321-325.
[Allan 2008] Allan, W.L.; Simpson, J.P.; Clark, S.M.; Shelp, B.J. Gamma-hydroxybutyrate accumulation in Arabidopsis and tobacco plants is a general response to abiotic stress: putative regulation by redox balance and glyoxylate reductase isoforms (2008), J. Exp. Bot., 59, 2555-2564.
[Rintala 2007] Rintala, E.; Pitkanen, J.; Vehkomaki, M.; Penttila, M.; Ruohonen, L. The ORF YNL274c (GOR1) codes for glyoxylate reductase in Saccharomyces cerevisiae (2007), Yeast, 24, 129-136.
[Lassalle 2016] Lassalle, L.; Engilberge, S.; Madern, D.; Vauclare, P.; Franzetti, B.; Girard, E. New insights into the mechanism of substrates trafficking in glyoxylate/hydroxypyruvate reductases (2016), Sci. Rep., 6, 20629.
[Duan 2014] Duan, X.; Hu, S.; Zhou, P.; Zhou, Y.; Liu, Y.; Jiang, Z. Characterization and crystal structure of a first fungal glyoxylate reductase from Paecilomyes thermophila (2014), Enzyme Microb. Technol., 60, 72-79.
[Kumsab 2020] Kumsab, J.; Tobe, R.; Kurihara, T.; Hirose, Y.; Omori, T.; Mihara, H. Characterization of a novel class of glyoxylate reductase belonging to the beta-hydroxyacid dehydrogenase family in Acetobacter aceti (2020), Biosci. Biotechnol. Biochem., 84, 2303-2310 .